Enzyme: mycothiol S-conjugate amidase
EC 3.5.1.115
Class: Hydrolases > Acting on carbon-nitrogen bonds, other than peptide bonds > In linear amides
Systematic name: mycothiol S-conjugate 1D-myo-inositol 2-amino-2-deoxy-alpha-D-glucopyranosyl-hydrolase
Also called: MCA

Reaction
a mycothiol S-conjugate + H2O = an N-acetyl L-cysteine-S-conjugate + 1-O-(2-amino-2-deoxy-alpha-D-glucopyranosyl)-1D-myo-inositol

Reactions in KEGG
Mycothiol S-conjugate + H2O <=> S-Substituted N-acetyl-L-cysteine + 1-O-(2-Amino-2-deoxy-alpha-D-glucopyranosyl)-1D-myo-inositol (R10617)

Substrates
mycothiol S-conjugate; H2O

Products
N-acetyl-L-cysteine S-conjugate; 1-O-(2-amino-2-deoxy-alpha-D-glucopyranosyl)-1D-myo-inositol

Comment
The enzyme that is found in actinomycetes is involved in the detoxification of oxidizing agents and electrophilic antibiotics. The enzyme has low activity with 1-O-(2-acetamido-2-deoxy-alpha-D-glucopyranosyl)-1D-myo-inositol as substrate (cf. EC 3.5.1.103, N-acetyl-1-D-myo-inositol-2-amino-2-deoxy-alpha-D-glucopyranoside deacetylase) [2].

Orthologs
mycothiol S-conjugate amidase (mca, K18455)

History
EC 3.5.1.115 created 2013

References
Newton GL et al. A novel mycothiol-dependent detoxification pathway in mycobacteria involving mycothiol S-conjugate amidase. Biochemistry 39:10739-46 (2000) PMID:10978158
Steffek M et al. Characterization of Mycobacterium tuberculosis mycothiol S-conjugate amidase. Biochemistry 42:12067-76 (2003) PMID:14556638
